palmitate biosynthesis III (MetaCyc pathway; reactions matched in BKMS-react)

-  (EC 4.2.1); 3-hydroxyacyl-[acyl-carrier-protein] dehydratase (EC 4.2.1.59) [Homo sapiens FASN, HTD2; Mus musculus Fasn; Saccharomyces cerevisiae S288C FAS1; Escherichia coli K-12 fabA, fabZ; Arabidopsis thaliana MTHD; Bacillus subtilis subsp. subtilis str. 168 fabZ];  (EC 2.3.1); fatty-acid synthase system (EC 2.3.1.85) [Homo sapiens FASN; Mus musculus Fasn]; fatty-acyl-CoA synthase system (EC 2.3.1.86) [Saccharomyces cerevisiae S288C FAS1, FAS2]: (3R)-3-hydroxyoctanoyl-[acyl-carrier protein] = (2E)-2-octenoyl-[acyl-carrier protein] + H2O
   note: natural substrates
   ids: KEGG R04537; MetaCyc 4.2.1.59-RXN; BRENDA BR437
- 4-coumarate-CoA ligase (EC 6.2.1.12) [Arabidopsis thaliana 4CL1, 4CL2, 4CL3, 4CL4, 4CLL1, 4CLL2, 4CLL3, 4CLL6, 4CLL8]; long-chain-fatty-acid-CoA ligase (EC 6.2.1.3) [Homo sapiens ACSBG1, ACSBG2, ACSL1, ACSL3, ACSL4, ACSL5, ACSL6, SLC27A1, SLC27A2, SLC27A3, SLC27A4, SLC27A5; Mus musculus Acsbg1, Acsbg2, Acsl1, Acsl3, Acsl4, Acsl5, Acsl6, Slc27a1, Slc27a2, Slc27a3, Slc27a4, Slc27a5; Saccharomyces cerevisiae S288C FAA1, FAA2, FAA3, FAA4; Escherichia coli K-12 fadD; Arabidopsis thaliana LACS1, LACS2, LACS3, LACS4, LACS5, LACS6, LACS7, LACS8, LACS9; Bacillus subtilis subsp. subtilis str. 168 lcfA, lcfB]; phenylacetate-CoA ligase (EC 6.2.1.30) [Escherichia coli K-12 paaK]; OPC-8:CoA ligase (EC 6.2.1.B3); firefly luciferase (EC 1.13.12.7): ATP + a long-chain fatty acid + CoA = AMP + diphosphate + a long-chain fatty acyl-CoA
   note: general reaction; natural substrates
   ids: KEGG R00390,R01280; MetaCyc RXN-16380,RXN-7904,RXN-9623; SABIO-RK 10953,1496; BRENDA BR82,BS287
- oleoyl-[acyl-carrier-protein] hydrolase (EC 3.1.2.14) [Homo sapiens FASN, OLAH; Mus musculus Fasn, Olah; Saccharomyces cerevisiae S288C FAS1; Escherichia coli K-12 tesA; Arabidopsis thaliana FATA, FATA2]; dodecanoyl-[acyl-carrier-protein] hydrolase (EC 3.1.2.21); fatty-acid synthase system (EC 2.3.1.85) [Homo sapiens FASN; Mus musculus Fasn]: hexadecanoyl-[acyl-carrier protein] + H2O = [acyl-carrier protein] + hexadecanoate
   note: the last step (thioester-hydrolysing) of fatty-acid synthase (ec 2.3.1.85, see R05188, map00061); natural substrates, generic, protein
   ids: KEGG R01706; MetaCyc RXN-9549; BRENDA BS12701
-  (EC 1.1.1); 3-oxoacyl-[acyl-carrier-protein] reductase (EC 1.1.1.100) [Homo sapiens CBR4, FASN; Mus musculus Cbr4, Fasn; Saccharomyces cerevisiae S288C OAR1, FAS2; Escherichia coli K-12 fabG; Arabidopsis thaliana At1g24360; Bacillus subtilis subsp. subtilis str. 168 fabG];  (EC 2.3.1); fatty-acid synthase system (EC 2.3.1.85) [Homo sapiens FASN; Mus musculus Fasn]; fatty-acyl-CoA synthase system (EC 2.3.1.86) [Saccharomyces cerevisiae S288C FAS1, FAS2]: acetoacetyl-[acyl-carrier protein] + NADPH = D-beta-hydroxybutyryl-[acyl-carrier protein] + NADP+
   note: natural substrates
   ids: KEGG R04533; MetaCyc RXN-9514; BRENDA BS186945
-  (EC 2.3.1); fatty-acid synthase system (EC 2.3.1.85) [Homo sapiens FASN; Mus musculus Fasn]; fatty-acyl-CoA synthase system (EC 2.3.1.86) [Saccharomyces cerevisiae S288C FAS1, FAS2];  (EC 4.2.1); 3-hydroxyacyl-[acyl-carrier-protein] dehydratase (EC 4.2.1.59) [Homo sapiens FASN, HTD2; Mus musculus Fasn; Saccharomyces cerevisiae S288C FAS1; Escherichia coli K-12 fabA, fabZ; Arabidopsis thaliana MTHD; Bacillus subtilis subsp. subtilis str. 168 fabZ]: (3R)-3-hydroxydecanoyl-[acyl-carrier protein] = 2-decenoyl-[acyl-carrier protein] + H2O
   note: This enzyme is different from EC 4.2.1.60, since the later is specific for C10 chain length, and is used in the synthesis of unsaturated fatty acids, while this enzyme accepts a broad substrate range and is used in the synthesis of saturated fatty acids.; natural substrates
   ids: KEGG R04535; MetaCyc RXN-9655; BRENDA BS2050
-  (EC 2.3.1); beta-ketoacyl-[acyl-carrier-protein] synthase II (EC 2.3.1.179) [Escherichia coli K-12 fabF; Bacillus subtilis subsp. subtilis str. 168 fabF]; beta-ketoacyl-[acyl-carrier-protein] synthase I (EC 2.3.1.41) [Homo sapiens FASN, OXSM; Mus musculus Fasn, Oxsm; Saccharomyces cerevisiae S288C CEM1, FAS2; Escherichia coli K-12 fabB; Arabidopsis thaliana KAS1, KAS2, KAS]; fatty-acid synthase system (EC 2.3.1.85) [Homo sapiens FASN; Mus musculus Fasn]; fatty-acyl-CoA synthase system (EC 2.3.1.86) [Saccharomyces cerevisiae S288C FAS1, FAS2]: butyryl-[acyl-carrier protein] + malonyl-[acyl-carrier protein] = beta-ketohexanoyl-[acyl-carrier protein] + CO2 + [acyl-carrier protein]
   note: natural substrates
   ids: KEGG R04952; MetaCyc RXN-9516; SABIO-RK 4590; BRENDA BS320867
-  (EC 2.3.1); beta-ketoacyl-[acyl-carrier-protein] synthase II (EC 2.3.1.179) [Escherichia coli K-12 fabF; Bacillus subtilis subsp. subtilis str. 168 fabF]; beta-ketoacyl-[acyl-carrier-protein] synthase I (EC 2.3.1.41) [Homo sapiens FASN, OXSM; Mus musculus Fasn, Oxsm; Saccharomyces cerevisiae S288C CEM1, FAS2; Escherichia coli K-12 fabB; Arabidopsis thaliana KAS1, KAS2, KAS]; fatty-acid synthase system (EC 2.3.1.85) [Homo sapiens FASN; Mus musculus Fasn]; fatty-acyl-CoA synthase system (EC 2.3.1.86) [Saccharomyces cerevisiae S288C FAS1, FAS2]: hexanoyl-[acyl-carrier protein] + malonyl-[acyl-carrier protein] = 3-oxooctanoyl-[acyl-carrier protein] + CO2 + [acyl-carrier protein]
   note: natural substrates
   ids: KEGG R04957; MetaCyc RXN-9523; SABIO-RK 4595; BRENDA BS320869
-  (EC 2.3.1); beta-ketoacyl-[acyl-carrier-protein] synthase II (EC 2.3.1.179) [Escherichia coli K-12 fabF; Bacillus subtilis subsp. subtilis str. 168 fabF]; beta-ketoacyl-[acyl-carrier-protein] synthase I (EC 2.3.1.41) [Homo sapiens FASN, OXSM; Mus musculus Fasn, Oxsm; Saccharomyces cerevisiae S288C CEM1, FAS2; Escherichia coli K-12 fabB; Arabidopsis thaliana KAS1, KAS2, KAS]; fatty-acid synthase system (EC 2.3.1.85) [Homo sapiens FASN; Mus musculus Fasn]; fatty-acyl-CoA synthase system (EC 2.3.1.86) [Saccharomyces cerevisiae S288C FAS1, FAS2]: octanoyl-[acyl-carrier protein] + malonyl-[acyl-carrier protein] = 3-oxodecanoyl-[acyl-carrier protein] + CO2 + [acyl-carrier protein]
   note: natural substrates
   ids: KEGG R04960; MetaCyc RXN-9527; SABIO-RK 4598; BRENDA BS320870
-  (EC 2.3.1); beta-ketoacyl-[acyl-carrier-protein] synthase II (EC 2.3.1.179) [Escherichia coli K-12 fabF; Bacillus subtilis subsp. subtilis str. 168 fabF]; beta-ketoacyl-[acyl-carrier-protein] synthase I (EC 2.3.1.41) [Homo sapiens FASN, OXSM; Mus musculus Fasn, Oxsm; Saccharomyces cerevisiae S288C CEM1, FAS2; Escherichia coli K-12 fabB; Arabidopsis thaliana KAS1, KAS2, KAS]; fatty-acid synthase system (EC 2.3.1.85) [Homo sapiens FASN; Mus musculus Fasn]; fatty-acyl-CoA synthase system (EC 2.3.1.86) [Saccharomyces cerevisiae S288C FAS1, FAS2]: dodecanoyl-[acyl-carrier protein] + malonyl-[acyl-carrier protein] = 3-oxotetradecanoyl-[acyl-carrier protein] + CO2 + [acyl-carrier protein]
   note: natural substrates
   ids: KEGG R04726; MetaCyc RXN-9535; SABIO-RK 4382; BRENDA BS320872
-  (EC 2.3.1); beta-ketoacyl-[acyl-carrier-protein] synthase II (EC 2.3.1.179) [Escherichia coli K-12 fabF; Bacillus subtilis subsp. subtilis str. 168 fabF]; beta-ketoacyl-[acyl-carrier-protein] synthase I (EC 2.3.1.41) [Homo sapiens FASN, OXSM; Mus musculus Fasn, Oxsm; Saccharomyces cerevisiae S288C CEM1, FAS2; Escherichia coli K-12 fabB; Arabidopsis thaliana KAS1, KAS2, KAS]; fatty-acid synthase system (EC 2.3.1.85) [Homo sapiens FASN; Mus musculus Fasn]; fatty-acyl-CoA synthase system (EC 2.3.1.86) [Saccharomyces cerevisiae S288C FAS1, FAS2]: tetradecanoyl-[acyl-carrier protein] + malonyl-[acyl-carrier protein] = 3-oxohexadecanoyl-[acyl-carrier protein] + CO2 + [acyl-carrier protein]
   note: natural substrates
   ids: KEGG R04968; MetaCyc RXN-9539; SABIO-RK 4606; BRENDA BS320873
-  (EC 2.3.1); beta-ketoacyl-[acyl-carrier-protein] synthase II (EC 2.3.1.179) [Escherichia coli K-12 fabF; Bacillus subtilis subsp. subtilis str. 168 fabF]; beta-ketoacyl-[acyl-carrier-protein] synthase I (EC 2.3.1.41) [Homo sapiens FASN, OXSM; Mus musculus Fasn, Oxsm; Saccharomyces cerevisiae S288C CEM1, FAS2; Escherichia coli K-12 fabB; Arabidopsis thaliana KAS1, KAS2, KAS]; fatty-acid synthase system (EC 2.3.1.85) [Homo sapiens FASN; Mus musculus Fasn]; fatty-acyl-CoA synthase system (EC 2.3.1.86) [Saccharomyces cerevisiae S288C FAS1, FAS2]: Malonyl-[acyl-carrier protein] + Decanoyl-[acp] <=> 3-Oxododecanoyl-[acp] + CO2 + Holo-[acyl-carrier protein]
   note: natural substrates
   ids: KEGG R04963; MetaCyc RXN-9531; SABIO-RK 4601
- fatty-acid synthase system (EC 2.3.1.85) [Homo sapiens FASN; Mus musculus Fasn]; fatty-acyl-CoA synthase system (EC 2.3.1.86) [Saccharomyces cerevisiae S288C FAS1, FAS2];  (EC 1.3.1); enoyl-[acyl-carrier-protein] reductase (NADPH, Si-specific) (EC 1.3.1.10); enoyl-[acyl-carrier-protein] reductase (NADPH) (EC 1.3.1.104) [Homo sapiens MECR; Mus musculus Mecr; Saccharomyces cerevisiae S288C ETR1; Arabidopsis thaliana At3g45770; Bacillus subtilis subsp. subtilis str. 168 fabL]; enoyl-[acyl-carrier-protein] reductase (NADPH, Re-specific) (EC 1.3.1.39) [Homo sapiens FASN; Mus musculus Fasn]: dodecenoyl-[Staphylococcus aureus acyl carrier protein] + NADPH + H+ = dodecanoyl-[Staphylococcus aureus acyl carrier protein] + NADP+
   note: natural substrates
   ids: KEGG R04725; MetaCyc RXN-9534; SABIO-RK 4381; BRENDA BS397090
- fatty-acid synthase system (EC 2.3.1.85) [Homo sapiens FASN; Mus musculus Fasn]; fatty-acyl-CoA synthase system (EC 2.3.1.86) [Saccharomyces cerevisiae S288C FAS1, FAS2];  (EC 1.3.1); enoyl-[acyl-carrier-protein] reductase (NADPH, Si-specific) (EC 1.3.1.10); enoyl-[acyl-carrier-protein] reductase (NADPH) (EC 1.3.1.104) [Homo sapiens MECR; Mus musculus Mecr; Saccharomyces cerevisiae S288C ETR1; Arabidopsis thaliana At3g45770; Bacillus subtilis subsp. subtilis str. 168 fabL]; enoyl-[acyl-carrier-protein] reductase (NADPH, Re-specific) (EC 1.3.1.39) [Homo sapiens FASN; Mus musculus Fasn]; enoyl-[acyl-carrier-protein] reductase (NADH) (EC 1.3.1.9) [Saccharomyces cerevisiae S288C FAS1; Escherichia coli K-12 fabI; Arabidopsis thaliana MOD1; Bacillus subtilis subsp. subtilis str. 168 fabI]: crotonyl-[Staphylococcus aureus acyl carrier protein] + NADPH + H+ = butyryl-[Staphylococcus aureus acyl carrier protein] + NADP+
   note: natural substrates
   ids: KEGG R04430; MetaCyc RXN-9515; SABIO-RK 4117; BRENDA BS396792
-  (EC 4.2.1); 3-hydroxyacyl-[acyl-carrier-protein] dehydratase (EC 4.2.1.59) [Homo sapiens FASN, HTD2; Mus musculus Fasn; Saccharomyces cerevisiae S288C FAS1; Escherichia coli K-12 fabA, fabZ; Arabidopsis thaliana MTHD; Bacillus subtilis subsp. subtilis str. 168 fabZ];  (EC 2.3.1); fatty-acid synthase system (EC 2.3.1.85) [Homo sapiens FASN; Mus musculus Fasn]; fatty-acyl-CoA synthase system (EC 2.3.1.86) [Saccharomyces cerevisiae S288C FAS1, FAS2]: (3R)-3-Hydroxybutanoyl-[acyl-carrier protein] <=> But-2-enoyl-[acyl-carrier protein] + H2O
   note: natural substrates
   ids: KEGG R04428; MetaCyc 4.2.1.58-RXN
- fatty-acid synthase system (EC 2.3.1.85) [Homo sapiens FASN; Mus musculus Fasn]; fatty-acyl-CoA synthase system (EC 2.3.1.86) [Saccharomyces cerevisiae S288C FAS1, FAS2];  (EC 1.3.1); enoyl-[acyl-carrier-protein] reductase (NADPH, Si-specific) (EC 1.3.1.10); enoyl-[acyl-carrier-protein] reductase (NADPH) (EC 1.3.1.104) [Homo sapiens MECR; Mus musculus Mecr; Saccharomyces cerevisiae S288C ETR1; Arabidopsis thaliana At3g45770; Bacillus subtilis subsp. subtilis str. 168 fabL]; enoyl-[acyl-carrier-protein] reductase (NADPH, Re-specific) (EC 1.3.1.39) [Homo sapiens FASN; Mus musculus Fasn]: Hexanoyl-[acp] + NADP+ <=> trans-Hex-2-enoyl-[acp] + NADPH + H+
   note: natural substrates
   ids: KEGG R04956; MetaCyc RXN-9521
-  (EC 1.3.1); enoyl-[acyl-carrier-protein] reductase (NADPH, Si-specific) (EC 1.3.1.10); enoyl-[acyl-carrier-protein] reductase (NADPH) (EC 1.3.1.104) [Homo sapiens MECR; Mus musculus Mecr; Saccharomyces cerevisiae S288C ETR1; Arabidopsis thaliana At3g45770; Bacillus subtilis subsp. subtilis str. 168 fabL]; enoyl-[acyl-carrier-protein] reductase (NADPH, Re-specific) (EC 1.3.1.39) [Homo sapiens FASN; Mus musculus Fasn]; fatty-acid synthase system (EC 2.3.1.85) [Homo sapiens FASN; Mus musculus Fasn]; fatty-acyl-CoA synthase system (EC 2.3.1.86) [Saccharomyces cerevisiae S288C FAS1, FAS2]: Octanoyl-[acp] + NADP+ <=> trans-Oct-2-enoyl-[acp] + NADPH + H+
   note: natural substrates
   ids: KEGG R04959; MetaCyc RXN-9526
-  (EC 2.3.1); fatty-acid synthase system (EC 2.3.1.85) [Homo sapiens FASN; Mus musculus Fasn]; fatty-acyl-CoA synthase system (EC 2.3.1.86) [Saccharomyces cerevisiae S288C FAS1, FAS2];  (EC 4.2.1); 3-hydroxyacyl-[acyl-carrier-protein] dehydratase (EC 4.2.1.59) [Homo sapiens FASN, HTD2; Mus musculus Fasn; Saccharomyces cerevisiae S288C FAS1; Escherichia coli K-12 fabA, fabZ; Arabidopsis thaliana MTHD; Bacillus subtilis subsp. subtilis str. 168 fabZ]: (3R)-3-Hydroxytetradecanoyl-[acyl-carrier protein] <=> trans-Tetradec-2-enoyl-[acp] + H2O
   note: natural substrates
   ids: KEGG R04568; MetaCyc RXN-9537
- fatty-acid synthase system (EC 2.3.1.85) [Homo sapiens FASN; Mus musculus Fasn]; fatty-acyl-CoA synthase system (EC 2.3.1.86) [Saccharomyces cerevisiae S288C FAS1, FAS2];  (EC 1.3.1); enoyl-[acyl-carrier-protein] reductase (NADPH, Si-specific) (EC 1.3.1.10); enoyl-[acyl-carrier-protein] reductase (NADPH) (EC 1.3.1.104) [Homo sapiens MECR; Mus musculus Mecr; Saccharomyces cerevisiae S288C ETR1; Arabidopsis thaliana At3g45770; Bacillus subtilis subsp. subtilis str. 168 fabL]; enoyl-[acyl-carrier-protein] reductase (NADPH, Re-specific) (EC 1.3.1.39) [Homo sapiens FASN; Mus musculus Fasn]: Tetradecanoyl-[acp] + NADP+ <=> trans-Tetradec-2-enoyl-[acp] + NADPH + H+
   note: natural substrates
   ids: KEGG R04967; MetaCyc RXN-9538
-  (EC 1.3.1); enoyl-[acyl-carrier-protein] reductase (NADPH, Si-specific) (EC 1.3.1.10); enoyl-[acyl-carrier-protein] reductase (NADPH) (EC 1.3.1.104) [Homo sapiens MECR; Mus musculus Mecr; Saccharomyces cerevisiae S288C ETR1; Arabidopsis thaliana At3g45770; Bacillus subtilis subsp. subtilis str. 168 fabL]; enoyl-[acyl-carrier-protein] reductase (NADPH, Re-specific) (EC 1.3.1.39) [Homo sapiens FASN; Mus musculus Fasn]; fatty-acid synthase system (EC 2.3.1.85) [Homo sapiens FASN; Mus musculus Fasn]; fatty-acyl-CoA synthase system (EC 2.3.1.86) [Saccharomyces cerevisiae S288C FAS1, FAS2]: Hexadecanoyl-[acp] + NADP+ <=> trans-Hexadec-2-enoyl-[acp] + NADPH + H+
   note: natural substrates
   ids: KEGG R04970; MetaCyc RXN-9542
- 3-hydroxyacyl-[acyl-carrier-protein] dehydratase (EC 4.2.1.59) [Homo sapiens FASN, HTD2; Mus musculus Fasn; Saccharomyces cerevisiae S288C FAS1; Escherichia coli K-12 fabA, fabZ; Arabidopsis thaliana MTHD; Bacillus subtilis subsp. subtilis str. 168 fabZ]: (3R)-3-hydroxyhexadecanoyl-[acp] = H2O + (2E)-hexadec-2-enoyl-[acp]
   note: The enzyme is specific for 3-hydroxyacyl-[acyl-carrier protein] derivatives (C12 to C16), and has the highest activity on the C16 derivative.; natural substrates
   ids: MetaCyc 4.2.1.61-RXN
- 3-oxoacyl-[acyl-carrier-protein] reductase (EC 1.1.1.100) [Homo sapiens CBR4, FASN; Mus musculus Cbr4, Fasn; Saccharomyces cerevisiae S288C OAR1, FAS2; Escherichia coli K-12 fabG; Arabidopsis thaliana At1g24360; Bacillus subtilis subsp. subtilis str. 168 fabG]: (3R)-3-hydroxyhexadecanoyl-[acp] + NADP+ = 3-oxohexadecanoyl-[acp] + NADPH + H+
   note: natural substrates
   ids: MetaCyc RXN-9540
- 3-oxoacyl-[acyl-carrier-protein] reductase (EC 1.1.1.100) [Homo sapiens CBR4, FASN; Mus musculus Cbr4, Fasn; Saccharomyces cerevisiae S288C OAR1, FAS2; Escherichia coli K-12 fabG; Arabidopsis thaliana At1g24360; Bacillus subtilis subsp. subtilis str. 168 fabG]: (3R)-3-hydroxyhexanoyl-[acp] + NADP+ = 3-oxohexanoyl-[acp] + NADPH + H+
   note: natural substrates
   ids: MetaCyc RXN-9518
- 3-hydroxyacyl-[acyl-carrier-protein] dehydratase (EC 4.2.1.59) [Homo sapiens FASN, HTD2; Mus musculus Fasn; Saccharomyces cerevisiae S288C FAS1; Escherichia coli K-12 fabA, fabZ; Arabidopsis thaliana MTHD; Bacillus subtilis subsp. subtilis str. 168 fabZ]: (3R)-3-hydroxyhexanoyl-[acp] = (2E)-hex-2-enoyl-[acp] + H2O
   note: natural substrates
   ids: MetaCyc RXN-9520
- 3-oxoacyl-[acyl-carrier-protein] reductase (EC 1.1.1.100) [Homo sapiens CBR4, FASN; Mus musculus Cbr4, Fasn; Saccharomyces cerevisiae S288C OAR1, FAS2; Escherichia coli K-12 fabG; Arabidopsis thaliana At1g24360; Bacillus subtilis subsp. subtilis str. 168 fabG]: (3R)-3-hydroxydodecanoyl-[acp] + NADP+ = 3-oxododecanoyl-[acp] + NADPH + H+
   note: natural substrates
   ids: MetaCyc RXN-9532
- 3-hydroxyacyl-[acyl-carrier-protein] dehydratase (EC 4.2.1.59) [Homo sapiens FASN, HTD2; Mus musculus Fasn; Saccharomyces cerevisiae S288C FAS1; Escherichia coli K-12 fabA, fabZ; Arabidopsis thaliana MTHD; Bacillus subtilis subsp. subtilis str. 168 fabZ]: (3R)-3-hydroxydodecanoyl-[acp] = (2E)-dodec-2-enoyl-[acp] + H2O
   note: natural substrates
   ids: MetaCyc RXN-9533
-  (EC 1.3.1); enoyl-[acyl-carrier-protein] reductase (NADPH, Si-specific) (EC 1.3.1.10); enoyl-[acyl-carrier-protein] reductase (NADPH) (EC 1.3.1.104) [Homo sapiens MECR; Mus musculus Mecr; Saccharomyces cerevisiae S288C ETR1; Arabidopsis thaliana At3g45770; Bacillus subtilis subsp. subtilis str. 168 fabL]; enoyl-[acyl-carrier-protein] reductase (NADPH, Re-specific) (EC 1.3.1.39) [Homo sapiens FASN; Mus musculus Fasn]; fatty-acid synthase system (EC 2.3.1.85) [Homo sapiens FASN; Mus musculus Fasn]; fatty-acyl-CoA synthase system (EC 2.3.1.86) [Saccharomyces cerevisiae S288C FAS1, FAS2]: 2-decenoyl-[acyl-carrier protein] + NADPH = decanoyl-[acyl-carrier protein] + NADP+
   note: natural substrates
   ids: KEGG R04962; MetaCyc RXN-9530; BRENDA BS258333
-  (EC 2.3.1); fatty-acid synthase system (EC 2.3.1.85) [Homo sapiens FASN; Mus musculus Fasn]; fatty-acyl-CoA synthase system (EC 2.3.1.86) [Saccharomyces cerevisiae S288C FAS1, FAS2];  (EC 1.1.1); 3-oxoacyl-[acyl-carrier-protein] reductase (EC 1.1.1.100) [Homo sapiens CBR4, FASN; Mus musculus Cbr4, Fasn; Saccharomyces cerevisiae S288C OAR1, FAS2; Escherichia coli K-12 fabG; Arabidopsis thaliana At1g24360; Bacillus subtilis subsp. subtilis str. 168 fabG]: 3-oxooctanoyl-[acyl-carrier protein] + NADPH = (R)-3-hydroxyoctanoyl-[acyl-carrier protein] + NADP+
   note: natural substrates
   ids: KEGG R04536; MetaCyc RXN-9524; BRENDA BS460625
-  (EC 1.1.1); 3-oxoacyl-[acyl-carrier-protein] reductase (EC 1.1.1.100) [Homo sapiens CBR4, FASN; Mus musculus Cbr4, Fasn; Saccharomyces cerevisiae S288C OAR1, FAS2; Escherichia coli K-12 fabG; Arabidopsis thaliana At1g24360; Bacillus subtilis subsp. subtilis str. 168 fabG];  (EC 2.3.1); fatty-acid synthase system (EC 2.3.1.85) [Homo sapiens FASN; Mus musculus Fasn]; fatty-acyl-CoA synthase system (EC 2.3.1.86) [Saccharomyces cerevisiae S288C FAS1, FAS2]: 3-oxodecanoyl-[acyl-carrier protein] + NADPH = (R)-3-hydroxydecanoyl-[acyl-carrier protein] + NADP+
   note: natural substrates
   ids: KEGG R04534; MetaCyc RXN-9528; BRENDA BS460621
-  (EC 1.1.1); 3-oxoacyl-[acyl-carrier-protein] reductase (EC 1.1.1.100) [Homo sapiens CBR4, FASN; Mus musculus Cbr4, Fasn; Saccharomyces cerevisiae S288C OAR1, FAS2; Escherichia coli K-12 fabG; Arabidopsis thaliana At1g24360; Bacillus subtilis subsp. subtilis str. 168 fabG];  (EC 2.3.1); fatty-acid synthase system (EC 2.3.1.85) [Homo sapiens FASN; Mus musculus Fasn]; fatty-acyl-CoA synthase system (EC 2.3.1.86) [Saccharomyces cerevisiae S288C FAS1, FAS2]: 3-oxotetradecanoyl-[acyl-carrier protein] + NADPH = (R)-3-hydroxytetradecanoyl-[acyl-carrier protein] + NADP+
   note: natural substrates
   ids: KEGG R04566; MetaCyc RXN-9536; BRENDA BS460626
Gene names in square brackets are Swiss-Prot proteins with that EC number.